Type: protein
Organism: Homo sapiens

Curated causal relations that act on it:
- CSNK2A1 (Casein kinase II subunit alpha) up-regulates [this protein] by phosphorylation at Ser366 (GKKTKFAsDDEHDEH).
  Evidence (PMID 18257391; Homo sapiens): Prior studies indicate that hla is activated by phosphorylation of serine-366 by protein kinase ck2, neutralizing a negative effect of a short basic motif (sbm)

Regulated entity: SSB
Identifier: P05455
Protein name: Lupus La protein